Relations of Homo sapiens SNHG4 in Comparative Toxicogenomics Database, through Pathway Commons
Gene-to-gene relations here were derived automatically, often by joining two papers through a shared chemical. They need not mean that one gene acts on the other.

SNHG4 has its expression controlled by NOG [PMID 27188386].
SNHG4 is affected by 17beta-estradiol [PMID 23019147, 31614463]; Vincristine [PMID 23649840]; aflatoxin B1 [PMID 27153756]; cisplatin [PMID 27392435]; dorsomorphin [PMID 27188386]; ethyl methanesulfonate [PMID 23649840]; formaldehyde [PMID 23649840]; genistein [PMID 23019147]; methyl methanesulfonate [PMID 23649840]; methylparaben [PMID 31745603]; sunitinib [PMID 31533062]; theophylline [PMID 18951874]; titanium dioxide [PMID 34973136]; trichostatin A [PMID 24935251, 27188386]; triclosan [PMID 30510588]; valproic acid [PMID 23179753, 27188386].